Reaction: D-Lysine + FAD + H2O = FADH2 + NH4(+) + 6-amino-2-oxohexanoate
Not balanced or not checked.
Compounds:
- D-Lysine (MNXM1104802; biggM:lys__D)
- FAD (MNXM1364149; chebi:57692), C27H33N9O15P2, charge 0, SMILES CC1=CC2=C(C=C1C)N(C[C@H](O)[C@H](O)[C@H](O)COP(=O)(O)OP(=O)(O)OC[C@H]1O[C@@H](N3C=NC4=C3N=CN=C4N)[C@H](O)[C@@H]1O)C1=NC(=O)NC(=O)C1=N2
- H2O (WATER; mnx:WATER), H2O, charge 0, SMILES [H]O[H]
- FADH2 (MNXM1105762; chebi:58307), C27H33N9O15P2, charge -2, SMILES CC1=CC2=C(C=C1C)N(C[C@H](O)[C@H](O)[C@H](O)COP(=O)([O-])OP(=O)([O-])OC[C@H]1O[C@@H](N3C=NC4=C3N=CN=C4N)[C@H](O)[C@@H]1O)C1=C(N2)C(=O)NC(=O)N1
- NH4(+) (MNXM729302; chebi:28938), H4N, charge 1, SMILES [H][N+]([H])([H])[H]
- 6-amino-2-oxohexanoate (MNXM916; chebi:58183), C6H11NO3, charge 0, SMILES [NH3+]CCCCC(=O)C(=O)[O-]

The same reaction in each source database:
- BiGG: Flavin adenine dinucleotide reduced + Ammonium + 6-Amino-2-oxohexanoate = Flavin adenine dinucleotide oxidized + H2O H2O + D-Lysine

Names: D Amino acid dehydrogenase

Source identifiers: BiGG DLYSAD
MetaNetX MNXR155839
